Pathway figure: Vascular remodeling by placenta-derived mesenchymal stem cells restores ovarian function in ovariectomized rat model via the VEGF pathway
Paper: Vascular remodeling by placenta-derived mesenchymal stem cells restores ovarian function in ovariectomized rat model via the VEGF pathway. Jinki Cho, et al. Lab Invest. 2021;101(3):304-317. PMC7892345, Fig. 8
Automatic matches of the figure's words to Homo sapiens gene names (unchecked): AKT2, AKT3, AKT1, CTNNB1, KDR, VEGFD, VEGFB, PGF, VEGFA, VEGFC, PIK3CA, PIK3CG, PIK3R3, PIK3R4, PIK3CB, PIK3CD, PIK3R5, PIK3R6, MTOR

Caption: Secreted VEGF from PD-MSCs initiates the activation of endogenous VEGF signaling through the PI3K/AKT and GSK3β/β-catenin pathways, leading to vascular remodeling of ovarian blood vessels and, eventually, enhanced folliculogenesis.
